Larp1 (MGI:MGI:1890165)
Organism: Mus musculus
Type: Gene Ontology causal activity model

Other statements:
- Larp1 (located in cytoplasm) [sequence alignment: PMID 10878606]